Organism: Homo sapiens
Specific function: Ligand of the opioid receptor-like receptor OPRL1. It may act as a transmitter in the brain by modulating nociceptive and locomotor behavior. May be involved in neuronal differentiation and development.Blocks nociceptin action in pain transmission by inhibiting nociceptin-induced hyperalgesia and allodynia.Has potent analgesic activity.
Domains: Opiods_neuropep (PF01160)

Associated metabolites:
Nociceptin; Nocistatin

Gene Ontology:
Biological process: G-protein coupled receptor signaling pathway; sensory perception; neuropeptide signaling pathway; female pregnancy; signal transduction; synaptic transmission
Cellular component: neuronal cell body; extracellular region; dendrite; axon terminus; plasma membrane
Molecular function: neuropeptide hormone activity; opioid peptide activity; opioid receptor binding

References:
PMID 14702039, PMID 15489334, PMID 8710928, PMID 8710930, PMID 9168905, PMID 12950177

Protein: Prepronociceptin (gene PNOC, UniProt Q13519, HMDBP13991)